Regulation of the JAK-STAT pathway by calmodulin in response to interferon-beta (Human)
GO-CAM causal activity model. Organism: Homo sapiens.

Activities in causal order:
1. calcium ion binding, enabled by CALM1 [direct assay: PMID 35568036]
   part of: cellular response to interferon-beta (part of positive regulation of receptor signaling pathway via JAK-STAT) [PMID 35568036]
   directly positively regulates (+) step 2 (CALM1 protein serine/threonine kinase activator activity) [direct assay: PMID 35568036]
2. protein serine/threonine kinase activator activity, enabled by CALM1 [direct assay: PMID 35568036]
   input: CAMK2A [PMID 35568036]
   part of: cellular response to interferon-beta (part of positive regulation of receptor signaling pathway via JAK-STAT) [PMID 35568036]
   directly positively regulates (+) step 3 (CAMK2A calcium/calmodulin-dependent protein kinase activity) [direct assay: PMID 35568036]
3. calcium/calmodulin-dependent protein kinase activity, enabled by CAMK2A [direct assay: PMID 35568036]
   part of: cellular response to interferon-beta (part of positive regulation of receptor signaling pathway via JAK-STAT) [PMID 35568036]
   is causally upstream of, positive effect (+) step 4 (STAT1 DNA-binding transcription factor activity, RNA polymerase II-specific) [direct assay: PMID 35568036]
4. DNA-binding transcription factor activity, RNA polymerase II-specific, enabled by STAT1 [direct assay: PMID 28753426]
   occurs in: nucleus [PMID 28753426]
   part of: cellular response to interferon-beta (part of cell surface receptor signaling pathway via JAK-STAT) [PMID 28753426]

Gene products: CALM1, CAMK2A, STAT1